BIRC2 (baculoviral IAP repeat containing 2)
Signalling relations curated in SPIKE. Organism: Homo sapiens.

- Member of: IAP-fam (family); BIRC (family)
- Upstream: CASP3 inhibits (-) BIRC2 by proteolytic processing [Clem 2001, PMID 11106668]
- Upstream: DIABLO inhibits (-) BIRC2 by physical interaction [Verhagen 2000, PMID 10929712]
- Upstream: HTRA2 inhibits (-) BIRC2 by physical interaction [Suzuki 2001, PMID 11583623] [Verhagen 2002, PMID 11604410]
- Upstream: EIF4G2 activates (+) BIRC2 by translational regulation [Warnakulasuriyarachchi 2004, PMID 14960583]
- Upstream: EIF2AK3 activates (+) BIRC2 by indirect. Translational regulation by e2f alph sununit phosphrylation, that is in the oposite direction of the general inhibition of translation caused by this specific phosphorylation. [Hamanaka 2009, PMID 19029953]
- Upstream: TRAF2 activates (+) BIRC2 by physical interaction [Blackwell 2009, PMID 18981220]
- Upstream: NFkB activates (+) BIRC2 by transcription regulation [wang cy 1998, PMID 9733516]
- Downstream: BIRC2 inhibits (-) TRAF2 by ubiquitination [Li 2002, PMID 11907583]
- Downstream: BIRC2 activates (+) ERC1 by polyubiquitination [Sabatel 2011, PMID 21872579] [Wu 2006, PMID 16497931]
- Downstream: BIRC2 inhibits (-) CASP7 by physical interaction [Roy 1997, PMID 9384571]
- Downstream: BIRC2 activates (+) IKBKG by ubiquitination [Tang 2003, PMID 12867425] [Jin 2009, PMID 19223549] [Shifera 2010, PMID 20301198]
- Downstream: BIRC2 inhibits (-) MAP3K14 by ubiquitination [Flygare 2009, PMID 19284370]
- Downstream: BIRC2 activates (+) RIPK1 by ubiquitination [Flygare 2009, PMID 19284370]
- Downstream: BIRC2 inhibits (-) CASP9 by physical interaction [Deveraux 1998, PMID 9545235] [Deveraux QL 1999, PMID 9990849]
- Downstream: BIRC2 inhibits (-) CASP3 by physical interaction [Deveraux QL 1999, PMID 9990849] [Salvesen GS 2002, PMID 12042762] [Roy 1997, PMID 9384571]
- Interacts with: MAP4K4 (IP) [PMID 18022362]; MAGEA11 (IP) [PMID 16189514]; TNF (Y2H) [PMID 17145710]; TNFRSF1A (Y2H) [PMID 8943045, 17145710]; TRAF2 (IP) [PMID 16189514, 16713569]; TRAF1 (IP) [PMID 16713569]; HTRA2 (IP) [PMID 16713569]; DIABLO (Y2H) [PMID 10929712, 17145710]; RIPK2 (IP) [PMID 16189514]; CASP7 (IP) [PMID 11084335, 16189514]; CASP9 (IP) [PMID 11084335, 16189514]; CASP8 (Y2H) [PMID 17145710]; CASP3 (IP) [PMID 11084335, 16189514]; GSPT1 (IP) [PMID 16713569]; JUP (IP) [PMID 16189514]; UBE2J1 (Y2H) [PMID 19690564]